Regulon: NtrC regulon
Organism: Geobacter uraniumreducens Rf4
Source: RegPrecise 3
Regulator type: Transcription factor
Regulation mode: activator (repressor)
Size: 7 genes in 4 operons
Method: comparative genomics reconstruction; positions are relative to the first gene's start codon
Biological process: Nitrogen assimilation
Effector: Phosphorylated NtrB, signal histidine kinase
Regulator family: Fis
Regulator locus tag: Gura_0916
Regulog: NtrC - Desulfuromonadales

Regulated operons:
- nifEN. Site: TGCCCAATAATTGGGCA at -228 (score 5.3). Genes: nifEN (Gura_1201): Nitrogenase FeMo-cofactor scaffold and assembly protein.
- glnB-glnA. Sites: TGCCCATCCATTGGGCA at -266 (score 4.2); TGCTCAATTTATAAGCT at -234 (score 4.3). Genes: glnB (Gura_2229): Nitrogen regulatory protein P-II; glnA (Gura_2228): Glutamine synthetase type I (EC 6.3.1.2).
- nifR-ntrB-ntrC. Site: TGCCCAAAAAATAGGCA at 9 (score 5.3). Genes: nifR (Gura_0914): Predicted oxidoreductase, FAD binding; ntrB (Gura_0915): Nitrogen regulation protein NR(II) (EC 2.7.3.-); ntrC (Gura_0916): Nitrogen regulation protein NR(I), Fis family.
- gdhA. Sites: TGCTTAATATTTAAGCT at -168 (score 4.4); TGCCTATTTATGGTGCA at -118 (score 5). Genes: gdhA (Gura_2800): NADP-specific glutamate dehydrogenase (EC 1.4.1.4).
